Caption: DFMO treatment results in the downregulation of putrescine and spermidine biosynthesis in Spn D39. Notably, SPD0759, SPD0813, and SPD0815, which encode a GAF domain-containing protein, carboxynorspermidine decarboxylase, and N-carbamoylputrescine amidase, respectively—all crucial components of polyamine biosynthesis pathways—are depicted as downregulated (italicized in red)
Paper: Impact of Difluoromethylornithine and AMXT 1501 on Gene Expression and Capsule Regulation in Streptococcus pneumoniae. Moses B. Ayoola, et al. Biomolecules. 2024 Feb;14(2). PMC10887117, F1
Pathway figure: DFMO treatment results in the downregulation of putrescine and spermidine biosynthesis in Spn D39
